MNXR94906: 3-Hydroxykynurenamine decarboxy-lyase

Reaction: CO2 + 3-hydroxykynurenamine = 3-hydroxy-L-kynurenine
Mass and charge balanced.
Compounds:
- CO2 (MNXM13; chebi:16526), CO2, charge 0, SMILES O=C=O
- 3-hydroxykynurenamine (MNXM36534; chebi:27421), C9H12N2O2, charge 0, SMILES NCCC(=O)C1=CC=CC(O)=C1N
- 3-hydroxy-L-kynurenine (MNXM728564; chebi:58125), C10H12N2O4, charge 0, SMILES NC1=C(O)C=CC=C1C(=O)C[C@H]([NH3+])C(=O)[O-]
EC numbers: 4.1.1.-

The same reaction in each source database:
- BiGG 3HXKYNDCL (3-Hydroxykynurenamine decarboxy-lyase): CO2 CO2 + 3-Hydroxykynurenamine = H+ + 3 Hydroxy L kynurenine C10H12N2O4
- KEGG R04172: 3-Hydroxy-L-kynurenine <=> 3-Hydroxykynurenamine + CO2
- ModelSEED rxn02913 (R04172): H+ + 3-Hydroxy-L-kynurenine = CO2 + 3-Hydroxykynurenamine
- VMH 3HXKYNDCL: h + 3-hydroxy-L-kynurenine => Carbon dioxide + 3-Hydroxykynurenamine
